Reaction: NADH + 17,20-hexacosadienal = hexacosan-1-ol + NAD(+)
Not balanced or not checked.

The same reaction in each source database:
- ModelSEED: NAD + 1-Hexacosanol = NADH + 5 H+ + 17,20-hexacosadienal

Names: alcohol dehydrogenase [NAD(P)+]; ALCOHOL-DEHYDROGENASE-NADP+-RXN.c.metaexp.CPD-7871_CPD-8466_NAD_NADH; alcohol dehydrogenase [NAD(P)]; alcohol:NAD(P)+ oxidoreductase; aldehyde reductase (NADPH/NADH); retinal reductase; alcohol dehydrogenase [NAD(P)(+)]
EC numbers: 1.1.1.71 (alcohol dehydrogenase [NAD(P)(+)])
Source identifiers: ModelSEED rxn36124
MetaNetX MNXR181453
